MNXR104078: Ribonucleoside-triphosphate reductase (CTP) (flavodoxin)

Reaction: CTP + 2 Flavodoxin reduced = 2 Flavodoxin semi oxidized + dCTP + H2O
Not balanced or not checked.
Compounds:
- CTP (MNXM1103718; chebi:37563), C9H12N3O14P3, charge -4, SMILES NC1=NC(=O)N([C@@H]2O[C@H](COP(=O)([O-])OP(=O)([O-])OP(=O)([O-])[O-])[C@@H](O)[C@H]2O)C=C1
- Flavodoxin reduced (MNXM6271; biggM:flxr)
- Flavodoxin semi oxidized (MNXM145809; biggM:flxso)
- dCTP (MNXM360; chebi:61481), C9H12N3O13P3, charge -4, SMILES NC1=NC(=O)N([C@H]2C[C@H](O)[C@@H](COP(=O)([O-])OP(=O)([O-])OP(=O)([O-])[O-])O2)C=C1
- H2O (WATER; mnx:WATER), H2O, charge 0, SMILES [H]O[H]

The same reaction in each source database:
- BiGG RNTR3c2 (Ribonucleoside-triphosphate reductase (CTP) (flavodoxin)): DCTP C9H12N3O13P3 + 2 Flavodoxin semi oxidized + H2O H2O = CTP C9H12N3O14P3 + 2 Flavodoxin reduced + 2 H+
